Drug group: Sulopenem
KEGG drug group DG01213

[Class]
- Antibacterial
- DG01710  beta-Lactam antibiotic
- DG01713  Penicillin skeleton group
- DG01486  Penem

[Members]
- D05969  Sulopenem (USAN/INN)
- D09672  Sulopenem etzadroxil (USAN)
